Key mechanisms involved in regulation of vascular tone: (A)
Homocysteine Attack on Vascular Endothelium—Old and New Features. Loredana Liliana Hurjui, et al. Int J Mol Sci. 2025 Jul;26(13). PMC12249670, F4

Key mechanisms involved in regulation of vascular tone: (A). Hydrogen sulfide (H2S) is produced endogenously by direct enzymatic desulfhydration of L-cysteine, catalyzed by cystathionine-γ-lyase (CSE). H2S can increase cyclic guanosine monophosphate (cGMP) levels by inhibiting phosphodiesterase A5 (PDE5), the enzyme that is involved in its catabolism. The activation of Nox (NADPH oxidase) generates hydrogen peroxide (H2O2), causing oxidative stress and stimulating the vasodilatatory-H2S-dependent pathway. Low concentrations of cGMP can inhibit phosphodiesterase A3 (PDE3), leading to increased cAMP through decreasing conversion into 5′-AMP, and enhanced barrier function, while higher concentrations of cGMP can activate phosphodiesterase A2 (PDE2), which may increase permeability. (B). Prostacyclin (PGI2) is synthesized by cyclooxygenase-2 (Cox-2) from arachidonic acid (aa) and increases the second messenger cyclic adenosine monophosphate (cAMP) in smooth muscle cells. Its action is mediated through specific cell-surface, 7-membrane-spanning, G protein-coupled receptors (CGRP-Receptors) that activate adenylate cyclase (AC), which catalyzes the conversion of adenosine triphosphate (ATP) into cAMP. (C). EDHF (endothelium-derived hyperpolarization factor) causes hyperpolarization of the underlying vascular smooth muscle via a mechanism involving increased potassium (K+) conductance resulting in a reduction in intracellular K+ through ATP-ase pump involved in the exchange of potassium (2K+) and sodium (3Na+) ions with the subsequent repolarization of the cell and relaxation. (D). Nitric oxide (NO) is synthesized by nitric oxide synthase (eNOS) in endothelial cells (ECs) from L-arginine. NO diffuses across biological membranes and stimulates a soluble guanylyl cyclase (sGC), leading to an increase in intracellular cGMP within the adjacent smooth muscle cells (SMCs), thus resulting in their relaxation and consequent vasodilation. (E). Endothelin-1 (ET-1) generated by the endothelin-converting enzyme (ECE)-mediated cleavage of a larger precursor (big ET-1). Endothelin receptors Eta and ETb are expressed on vascular SMCs and mediate vasoconstriction. Gq, a type of G protein, plays a crucial role in initiating intracellular calcium release by activating phospholipase C, which hydrolyzes phosphatidylinositol 4,5-bisphosphate (PIP2) into inositol 1,4,5-trisphosphate (IP3) that binds to IP3 receptors on the endoplasmic reticulum, triggering the release of calcium (Ca2+) into the cytosol. ETb is also expressed on ECs where its activation results in vasodilation mediated by PGI2 and NO release. (F). All components of the RAS (the renin–angiotensin system), except for renin, are produced in the vasculature. Angiotensin-converting enzyme (ACE) converts angiotensin I (Ang I) to active angiotensin II (Ang II). The latter exerts its activities through binding to Ang II type 1 (AT1) or type 2 (AT2) receptors, causing vasoconstriction

Text mining of the figure suggests these Homo sapiens genes: RAMP2, RAMP3, ACE
